Xylan biosynthesis

Organism: Oryza sativa
Source: Plant Reactome R-OSA-5654909; GO: xylan biosynthetic process (GO:0045492)

Part of: Carbohydrate metabolism

Xylan is a linear polymer of ?-(1,4)-linked xylose residues substituted with, glucuronic acid (GlcA), and/or arabinose residues. In rice GT 43 family glycotransferases OsGT43A (LOC_Os05g03174), OsGT43E (LOC_Os05g48600), OsGT43H (LOC_Os04g01280), and OsGT43J (LOC_Os06g47340)are predicted or reported to facilitate the polymerization of ?-(1,4)-linked xylose residues to form the xylan backbone. In rice XAX1( LOC_Os02g22380) a glycosyltransferase belonging to the grass-specific subfamily of family G61 mediates the substitution of xylan residues by arabinopyranosyl residues (arabinosylation of the xylan).
PMID: 25309555, 23596448, 24679265, 24525904, 22215597, 23027943

Steps (the source gives no order; links and order are inferred where one step's product is used by another):

Reaction 1: (1->4)-beta-D-xylan [Golgi lumen]->(1->4)-beta-D-xylan (n+1) [Golgi lumen]
GT43 family glycotransferases OsGT43A (LOC_Os05g03174), OsGT43E (LOC_Os05g48600), OsGT43H (LOC_Os04g01280), and OsGT43J (LOC_Os06g47340) are predicted or reported facilitate polymerization of ?-(1,4)-linked xylose residues to form the xylan backbone.
Equation: (1->4)-beta-D-xylan + UDP-Xyl => (1->4)-beta-D-xylan (n+1) + UDP
Compartment: Golgi lumen
Catalysed by: glycotransferase family GT43, 1,4-beta-D-xylan synthase activity (EC 2.4.2.24)
Where:
  UDP-Xyl = UDP-alpha-D-xylose(2-)
  (1->4)-beta-D-xylan (n+1) = (1->4)-beta-D-xylan
  glycotransferase family GT43 = any of Glycosyltranferase family GT43 OsGT43H (LOC_Os04 g01280), Glycosyltransferase family OSGT43E (LOC_Os05g48600), glycosyltranferase family GT43 OsGT43J (IRX14), glycosyltransferase family GT43 OsGT43A (LOC_Os05 g03174)
PMID: 24525904
Next: step 2, step 3

Reaction 2: (1->4)-beta-D-xylan (n+1) [Golgi lumen]->glucuronoxylan [Golgi lumen]
Orthologous to glucuronate transferase 2 (GUX2) which is involved in the substitution of xylan by GlcA in the xylan biosynthesis of Arabidopsis thalina.
Equation: (1->4)-beta-D-xylan (n+1) + UDP-GlcA => glucuronoxylan + UDP
Compartment: Golgi lumen
Catalysed by: GUX2 like (LOC_Os03g08600) (Os03g0184300), glucuronoxylan glucuronosyltransferase activity
Where:
  UDP-GlcA = UDP-alpha-D-glucuronate(3-)
PMID: 23027943, 22215597

Reaction 3: (1->4)-beta-D-xylan (n+1) [Golgi lumen]->arabinoxylan [Golgi lumen]
substitution of xylan residues by arabinopyranosyl residues (arabinosylation of the xylan) is mediated by the XAX1 (LOC_Os02g22380) a member of the GT61 family of glycosyltransferases
Equation: (1->4)-beta-D-xylan (n+1) + UDP-L-arabinose => arabinoxylan + UDP
Compartment: Golgi lumen
Catalysed by: Glycosyltransferase XAX1 (LOC_Os02g22380), arabinosyltransferase activity
PMID: 22215597, 23027943

Genes (6): GT43A, GT43E, GT43H, IRX14, Os03g0184300, XAX1